A compound

## Properties
- Formula: C12H17NO6
- Exact mass: 271.1056
- Mol weight: 271.27

## Classification
- Phytochemical compounds > Amino acid related compounds > Cyanogenic glucosides > Cyanogenic glucosides derived from nonprotein amino acid
- Glycosides > O-glycosides > Cyanogenic glycosides

The compound described above: Deidaclin
KEGG compound C08329
Also called: NSC 370273

## Cross-references
- CAS: 88824-26-4
- PubChem: 10527
- ChEBI: 4373
- KNApSAcK: C00001441
- J-GLOBAL: J766.984D
